MNXR99568: Ferrioxamine Fe III reduction and offloading

Reaction: FADH2 + 2 Ferrioxamine-E-fe = FAD + 2 Fe(2+) + 2 ferrioxamine E
Not balanced or not checked.
Compounds:
- FADH2 (MNXM1105762; chebi:58307), C27H33N9O15P2, charge -2, SMILES CC1=CC2=C(C=C1C)N(C[C@H](O)[C@H](O)[C@H](O)COP(=O)([O-])OP(=O)([O-])OC[C@H]1O[C@@H](N3C=NC4=C3N=CN=C4N)[C@H](O)[C@@H]1O)C1=C(N2)C(=O)NC(=O)N1
- Ferrioxamine-E-fe (MNXM146392; biggM:feroxEfe)
- FAD (MNXM1364149; chebi:57692), C27H33N9O15P2, charge 0, SMILES CC1=CC2=C(C=C1C)N(C[C@H](O)[C@H](O)[C@H](O)COP(=O)(O)OP(=O)(O)OC[C@H]1O[C@@H](N3C=NC4=C3N=CN=C4N)[C@H](O)[C@@H]1O)C1=NC(=O)NC(=O)C1=N2
- Fe(2+) (MNXM1370983; chebi:29033), Fe, charge 2, SMILES [Fe+2]
- ferrioxamine E (MNXM97708; chebi:60261), C27H45FeN6O9, charge 0, SMILES O=C1CCC2=O~[Fe]3456ON(CCCCCN1)C(=O~3)CCC(=O)NCCCCCN(O4)C(=O~5)CCC(=O)NCCCCCN2O6

The same reaction in each source database:
- BiGG FEROXEFER1 (Ferrioxamine Fe III reduction and offloading): Flavin adenine dinucleotide oxidized + 2 Fe2+ mitochondria + 2 H+ + 2 Ferrioxamine-E = Flavin adenine dinucleotide reduced + 2 Ferrioxamine-E-fe
